MNXR203170: reaction in the MetaNetX namespace

Reaction: reduced [NADPH--hemoprotein reductase] (MNXM1090405) + (1R,2R,3S,8R,10R,11R,15S,16S)-3-(acetyloxy)-15-[(4R)-4-[(2S)-3,3-dimethyloxiran-2-yl]-1,4-dihydroxybutan-2-yl]-2,7,7,11,16-pentamethyl-5-oxo-6-oxatetracyclo[9.7.0.0(2,8).0(12,16)]octadec-12-en-10-yl acetate (MNXM1411707) + O2 (MNXM735438) = oxidized [NADPH--hemoprotein reductase] (MNXM1090406) + 2-methylpropanoate (MNXM1137660) + (1R,2R,3S,8R,10R,11R,15S,16S)-3-(acetyloxy)-15-(1-hydroxy-4-oxobutan-2-yl)-2,7,7,11,16-pentamethyl-5-oxo-6-oxatetracyclo[9.7.0.0(2,8).0(12,16)]octadec-12-en-10-yl acetate (MNXM1411708) + H2O (WATER)
Not balanced or not checked.
Compounds:
- reduced [NADPH--hemoprotein reductase] (MNXM1090405; rheaG:11964)
- (1R,2R,3S,8R,10R,11R,15S,16S)-3-(acetyloxy)-15-[(4R)-4-[(2S)-3,3-dimethyloxiran-2-yl]-1,4-dihydroxybutan-2-yl]-2,7,7,11,16-pentamethyl-5-oxo-6-oxatetracyclo[9.7.0.0(2,8).0(12,16)]octadec-12-en-10-yl acetate (MNXM1411707; chebi:231480), C34H52O9, charge 0, SMILES CC(=O)O[C@H]1CC(=O)OC(C)(C)[C@@H]2C[C@@H](OC(C)=O)[C@@]3(C)C4=CC[C@@H](C(CO)C[C@@H](O)[C@@H]5OC5(C)C)[C@]4(C)CC[C@@H]3[C@@]12C
- O2 (MNXM735438; chebi:15379), O2, charge 0, SMILES O=O
- oxidized [NADPH--hemoprotein reductase] (MNXM1090406; rheaG:11965)
- 2-methylpropanoate (MNXM1137660; chebi:48944), C4H7O2, charge -1, SMILES CC(C)C(=O)[O-]
- (1R,2R,3S,8R,10R,11R,15S,16S)-3-(acetyloxy)-15-(1-hydroxy-4-oxobutan-2-yl)-2,7,7,11,16-pentamethyl-5-oxo-6-oxatetracyclo[9.7.0.0(2,8).0(12,16)]octadec-12-en-10-yl acetate (MNXM1411708; chebi:231481), C30H44O8, charge 0, SMILES CC(=O)O[C@H]1CC(=O)OC(C)(C)[C@@H]2C[C@@H](OC(C)=O)[C@@]3(C)C4=CC[C@@H](C(CO)CC=O)[C@]4(C)CC[C@@H]3[C@@]12C
- H2O (WATER; mnx:WATER), H2O, charge 0, SMILES [H]O[H]

The same reaction in each source database:
- Rhea 80347: (1R,2R,3S,8R,10R,11R,15S,16S)-3-(acetyloxy)-15-[(4R)-4-[(2S)-3,3-dimethyloxiran-2-yl]-1,4-dihydroxybutan-2-yl]-2,7,7,11,16-pentamethyl-5-oxo-6-oxatetracyclo[9.7.0.0(2,8).0(12,16)]octadec-12-en-10-yl acetate + reduced [NADPH--hemoprotein reductase] + O2 = (1R,2R,3S,8R,10R,11R,15S,16S)-3-(acetyloxy)-15-(1-hydroxy-4-oxobutan-2-yl)-2,7,7,11,16-pentamethyl-5-oxo-6-oxatetracyclo[9.7.0.0(2,8).0(12,16)]octadec-12-en-10-yl acetate + 2-methylpropanoate + oxidized [NADPH--hemoprotein reductase] + H2O + 2 H(+)
